mef2aa (ZFIN:ZDB-GENE-990415-163)
Organism: Danio rerio
Type: Gene Ontology causal activity model

Annotated activities:
- mef2aa acts causally upstream of or within positive regulation of transcription by RNA polymerase II [PMID 8951797]
- mef2aa acts causally upstream of or within myofibril assembly [PMID 16107252]
- mef2aa acts causally upstream of or within positive regulation of gene expression [PMID 19517572]
- mef2aa acts causally upstream of or within heart development [PMID 17367767]
- mef2aa acts causally upstream of or within somitogenesis [PMID 16942865]
- mef2aa has transcription cis-regulatory region binding [PMID 8951797]